# HB33 regulon

Organism: Arabidopsis thaliana
Source: AGRIS AtRegNet

Targets (2):
- IRX9 (AT2G37090), Nucleotide-diphospho-sugar transferases superfamily protein: direct, Taylor-Teeples et al. 2014, PMID 25533953
- AT5G60720, electron transporter, putative (Protein of unknown function, DUF547): direct, Taylor-Teeples et al. 2014, PMID 25533953

Regulator gene: AT1G75240, homeobox protein 33
